Binding of electrophilic chemicals to SH(thiol)-group of proteins and /or to seleno-proteins involved in protection against oxidative stress leads to chronic kidney disease
Adverse outcome pathway 284, AOP-Wiki. Short name: Oxidative stress in chronic kidney disease

Abstract:
This AOP links thiol oxidation to CKD via oxidative and mitochondrial stress. Within the nephron, the proximal tubule is especially susceptible to injury from oxidative chemicals, as they can cause mitochondrial damage, which in turn can result in impairment of active and secondary transport, as well as in cell death. CKD is characterized by a progressive loss of renal function, the onset of which is initiated and/or accelerated by other factors such as diabetes, high blood pressure or exposure to nephrotoxic chemicals. Given its high energy demand for active transport, the proximal tubule is especially susceptible to injury from oxidative chemicals and mitotoxins.

Events in order:
1. Molecular initiating event: Binding, Thiol/seleno-proteins involved in protection against oxidative stress [molecular level]
2. Key event: Oxidation, Glutathione (To be considered with MIE) [molecular level]
3. Key event: Decreased protection against oxidative stress [cellular level]
4. Key event: Increase, Oxidative Stress [molecular level]
5. Key event: Mitochondrial electron transport chain, disrupted [cellular level]
6. Key event: Increase, Cytotoxicity [cellular level]
7. Adverse outcome: Chronic kidney disease [organ level]

Evidence for chemical initiation (Binding, Thiol/seleno-proteins involved in protection against oxidative stress):
Mercury (Methylmercury, mercury chloride)
The binding of Methylmercury (MeHg) to redox sensitive thiol- or selenol-groups can disrupt the activity of enzymes or the biochemical role of non-enzymatic proteins. The stable or transitory interaction (binding) of MeHg with critical thiol and selenol groups in target enzymes can disrupt the biological function of different types of enzymes, particularly of the antioxidant selenoenzymes thioredoxin reductase (TrxR) and glutathione peroxidase isoforms. The dysregulation of cerebral glutathione (GSH and GSSG) and thioredoxin [Trx or Trx(SH)2] systems by MeHg (Farina et al. 2011; Branco et al. 2017) can impair the fine cellular redox balance via disruption of sensitive cysteinyl- or thiol-containing proteins (Go etal., 2013; Go et al. 2014; Jones 2015).
Figure 1 – Hypothetical Binding of MeHg to different types of target proteins. The binding of MeHg to proteins can cause either a transitory inhibition of the protein fucntion (first line, the yellow protein was reactivated by interacting with LMM-SH or R-SH). The pink protein is an example of protein that after the binding of MeHg suffered a change in the structure in such a way that it cannot be reactivated by LMM-SH or R-SH. The third protein (blue) is an example of protein that was permanently denaturated after MeHg binding and even after the removal of MeHg the activity was not recovered. The same type of interactions can be applied to the selenol-containing proteins (i.e., the selenoproteins).
The affinity of Mercury chloride (Hg2+) for thiol and selenol groups is higher than that of MeHg (compare Table 2 with Table 1). The constants described in Table 1 and 2 indicate that MeHg and Hg2+ behave as strong soft electrophiles, i.e., theyhave much higher affinity for the soft nucleophiles centers of thiol- and selenol-containing molecules (Rabenstein 1978a; Arnold et al. 1986; Sugiura et al., 1976).Furthermore, the rate constant for the reaction of MeHg with thiol/thiolate (R-SH/R-S-) has been estimated to be about 6 x 108 M-1.sec-1, indicating that the reactions of electrophilic forms of Hg (EpHg+ ; here MeHg and Hg2+) with thiolate and selenolate groups are diffusion controlled reactions (Rabenstein and Fairhurst, 1975). The constant indicates that the binding of EpHg+ to thiolate (-S-) or selenolate (-Se-) groups will occurr almost instaneously, when an EpHg+ collides with –S- or -Se- groups.
The studies of Rabenstein and others have also pointed out that the affinity of MeHg for –SeH groups is higher than for –SH groups (Sugira et al. 1976; Arnold et al. 1986). Consequently, –SeH-containing molecules (i.e., selenoproteins) should be the preferential targets for MeHg (Farina et al. 2011). Accordingly, several studies have demonstrate that the selenoenzymes glutathione peroxidase (GPx) and thioredoxin reductase (TrxR) were inhibited after in vitro and in vivo exposure to MeHg or Hg2+ (Carvalho et al., 2008a; 2011, Farina et al., 2009; Franco et al., 2009; Wagner et al., 2010; Branco et al., 2011; 2012; 2014, 2017; Dalla Corte et al., 2013; Meinerz et al., 2017).
As corollary, the occurrence of free MeHg and Hg2+ or bound to other ligands such as carboxylates, amines, chloride or hydroxyl anions in the physiological media of living cells is insignificant or nonexistent (George et al. 2008). The binding of MeHg to abundant low molecular mass thiols or LMM-SH (e.g., cysteine and reduced glutathione-GSH) and high molecular mass thiol-containing proteins or HMM-SH (e.g., albumin, hemoglobin, etc) is critical for the MeHg distribution from non-target to target organs and cells (Farina et al. 2017). The coordination of MeHg with one –S- group of a LMM-SH will determine MeHg distribution to its targets organs, including the brain. The coordination of Hg2+ with two –S- of LMM-SH molecules (particularly, cysteine or Cys) will determine the distribution of Hg2+ to kidney (which is its main target) and to non-classical targets organs, such as the brain (Oliveira et al. 2017). The entrance of Hg2+ into the brain is proportionally small, but recent literature data have indicated the neurotoxicity of very low and environmentally relevant doses of Hg2+ in rodents (Mello-Carpes et al. 2013 ), which confirms data obtained with toxic doses in rodents (Peixoto et al. 2007 ; Franciscato et al. 2009 ; Chehimi et al. 2012).
Table 1 - Affinity constants of methylmercury for important chemical groups found in biomolecules (adapted from aRabestein, 1978a, bRabestein and Bravo, 1987, using different thiol-containing molecules with the arylmercurialpara-mercurybenzenosulfonate, and from cArnold et al. 1986 taking into consideration that the calculated formation constant of –Se-MeHg conjugates was 0.1 to 1.2 order greater than that of –S-MeHg). The values represent the Log of the constants.
Functional Group | Occurrence | Formation constant
Thiol/thiolate (-SH/-S-) | Cysteine, glutathione, proteins | ≈14-18 a,b
Selenol/selenolate (-SeH/Se-) | Selenocysteinyl residues in selenoproteins | ≈ 16-18c
Table 2. Formation constants of Hg2+ with some representative nucleophilic centers from biomolecules.
Functional group | Hg2+
R-S-R | ≈ 6-12
R-SH | ≈ 40-50
R-SeH | ≈ 50-60
The approximate (≈) Log of the constants. The values were adapted from Stricks and Kolthoff 1953; Mousavi 2011 and Liem-Nguyem et al. 2017.
We have to emphasize that what we call of binding to –SH or –SeH groups is, in fact, an exchange reaction of MeHg from MeHg-S conjugates (e.g., MeHg-cysteine or MeHg-Cys and MeHg-glutathione or MeHg-SG. conjugates) to a free thiol/thiolate- or selenol/selenolate-group from non-target or target proteins. Thus, the interaction of MeHg with its target proteins in the brain usually involves the exchange of MeHg from low-molecular mass conjugates (LMM-S-conjugates) to a thiol or selenol group in different types of proteins (Rabenstein 1978b; Rabenstein and Fairhurst, 1975; Reid and Rabenstein et al.; 1982; Rabenstein and Reid, 1984; Arnold et al. 1986; Farina et al. 2011, 2017; Dórea et al. 2013).
Figure 2 – Binding of MeHg (CH3Hg+) to target thiol- (HMM-SH) or selenol-containing proteins (HMM-SeH). Note that, in fact, the binding of MeHg to their high molecular mass target proteins is mediated by exchange reactions of MeHg from low molecular mass thiol (LMM-SH) molecules to HMM-SH (represented by Prot-SH) or HMM-SeH (represented by Prot-SeH). The scheme also demonstrated that MeHg conjugated with one LMM-SH (here represented by either Cys1-SHgCH3 or G1SHgCH3) can exchange with others LMM-SH (here represented by Cys2-SH or G2SH). After one exchange reaction, the conjugated Cys1-SHgCH3 and G1SHgCH3 release the free LMM-SH molecules Cys1-SH or G1SH.
Table 3: References for the inhibition by MeHg and Hg2+ of SH-/seleno-proteins involved in protection against oxidative stress
Protein activity inhibited by MeHg | Exposure | Functional group likely involved in the inhibition | Organism-preparation |
Glutathione peroxidase (total GPx) | in vivo | -SeH | Adult mice | Glasser et al. 2013
Total GPx | in vivo | -SeH | Adult mice | Glasser et al. 2010a
Mitochondrial total GPx | in vivo | -SeH | Adult mice | Franco et al. 2009
Total GPx | in vitro | -SeH | SH-SY5Y cells | Franco et al. 2009
GPx1 and GPx4 | in vivo | -SeH | Adult mice | Zemolin et al. 2012
Total GPx | in vivo | -SeH | Adult male mice | Malagutti et al. 2009
Total GPx | in vitro | -SeH | PC12 cells | Li et al. 2008
Total GPx | in vivo | -SeH | Mice gestational exposure | Stringari et al. 2008
Total GPx | in vivo | -SeH | Adult rats | Cheng et al. 2005
Total GPx | in vitro | -SeH | Fetal Telencepalic cells from rats | Sorg et al. 1998
Total GPx | in vitro | -SeH | Mice neuroblastoma cells | Kromidas et al. 1990
Thioredoxin Reductase (TrxR) | in vivo | -SeH and –SH | Adult mice | Zemolin et al. 2012
TrxR | in vitro | -SeH and –SH | Adult mice | Wagner et al. 2010
TrxR | in vivo | -SeH- and –SH | Adult rats | Dalla Corte et al. 2013
Mitochondrial total Gpx | In vivo | -SeH | Adult rat | Mori et al., 2007
Mitochondrial total Gpx | In vivo | -SeH | Adult Swiss male mice brain | Franco et al., 2009
| | | |
Total brain TrxR | In vivo | -SeH and -SH | Juvenile fish (zebra-seabreams) | Branco et al. 2011 Branco et al. 2012a,b
| | | |
Protein activity inhibited by Hg2+ | exposure | Functional group likely involved in the inhibition | organism-preparation |
Total brain TrxR | In vivo | -SeH and -SH | Juvenile fish (zebra-seabreams) | Branco et al. 2012a,b
Acrylamide
Acrylamide is an a,β-unsaturated (conjugated) reactive molecule, which can react with thiol (-SH) and amino (-NH2) groups in proteins (LoPachin, 2004; LoPachin et al. 2007; 2009; 2011; Friedman, 2003; Bent et al. 2016; Martyniuk et al.2011; LoPachin and Gavin, 2014 ). However, the rate constant for the reaction between acrylamide with thiol/thiolate groups is much lower than that for MeHg. The rate of reaction of this compound with HMM-SH and LMM-SH is slow but can occur under physiological conditions (Tong et al. 2004; LoPachin, 2004). The inhibition of brain enzymes by acrylamide have been studied and the inhibition caused by acrylamide in some HMM-SH can be reversible (Howland et al. 1980). Despite of this, we can infer that some targets of MeHg and acrylamide can overlap, in particular GSH,where the rate constant for MeHg and acrylamide are ≈6.0 x 108 M-1.sec-1 and ≈0.15-2.1 x 10-2 M-1.sec-1, respectively (Yousef and Demerdash, 2006; Lapadula et al. 1989; Kopańska et al. 2015). Acrylamide can also be metabolized to an epoxide intermediate (glycidamide), which can also form adducts with cysteinyl residues in HMM-SH target proteins (Bergmark et al. 1991).